L-arabinose degradation I

Organisms with evidence: Escherichia coli str. K-12 substr. MG1655
Source: MetaCyc

Reaction steps:
1. L-arabinofuranose <=> L-arabinopyranose (RXN-14809; spontaneous)
2. β-L-arabinopyranose <=> L-ribulose (EC 5.3.1.4; ARABISOM-RXN)
   enzyme: L-arabinose isomerase [Escherichia coli], encoded by araA (b0062); cofactors: Mn2+; inhibited by L-arabinitol (competitive), ribitol (competitive); located in cytosol
3. L-ribulose + ATP => H+ + L-ribulose 5-phosphate + ADP (EC 2.7.1.16; RXN0-5116)
   enzyme: ribulokinase [Escherichia coli], encoded by araB (b0063); located in cytosol
4. L-ribulose 5-phosphate <=> D-xylulose 5-phosphate (EC 5.1.3.4; RIBULPEPIM-RXN)
   enzyme: L-ribulose-5-phosphate 4-epimerase [Escherichia coli], encoded by araD (b0061); cofactors: Zn2+; located in cytosol
   enzyme: L-ribulose-5-phosphate 4-epimerase [Escherichia coli], encoded by sgbE (b3583), ulaF (b4198); located in cytosol

Genes (5): araA, araB, araD, sgbE, ulaF

Identifier: ARABCAT-PWY
Synonyms: L-arabinose catabolism
Pathway class: L-arabinose Degradation
Part of: superpathway of pentose and pentitol degradation
Linked pathways: D-xylulose 5-phosphate -> pentose phosphate pathway (non-oxidative branch) I
Expected taxonomic range: Bacteria
